Organism: Bacillus subtilis 168
Source: SubtiWiki functional category

Genes and their functions:
- flgB (BSU_16180): movement and chemotaxis
   product: flagellar basal-body rod protein
   reaction: part of the flagellar rod-hook (in fliE-flgB-flgC-flhO-flhP-flgE out, connection to hag) [PMID 39211283]
   localization: bacterial flagellum basal body (according to Swiss-Prot),  extracellular (no signal peptide) [PMID 18957862]
- flgC (BSU_16190): movement and chemotaxis
   product: flagellar basal-body rod protein
   reaction: part of the flagellar rod-hook (in fliE-flgB-flgC-flhO-flhP-flgE out, connection to hag) [PMID 39211283]
   localization: bacterial flagellum basal body (according to Swiss-Prot), extracellular (no signal peptide) [PMID 18957862]
- flgD (BSU_16280): flagellar hook assembly
   product: flagellar hook cap
   reaction: flagellar hook assembly [PMID 22730131]; assists incorporation of a flgE monomer into the nascent hook structure [PMID 26490009]
   localization: flagellum hook (according to UniProt)
- flgE (BSU_16290): movement and chemotaxis
   product: flagellar hook protein
   reaction: part of the flagellar rod-hook (in fliE-flgB-flgC-flhO-flhP-flgE out, connection to hag) [PMID 39211283]
   localization: bacterial flagellum basal body (according to UniProt); extracellular (no signal peptide) [PMID 18957862]; membrane associated [PMID 18763711]
- flgK (BSU_35410): motility and chemotaxis
   product: flagellar hook-filament junction proteins
   localization: extracellular (no signal peptide) [PMID 18957862]
- flgL (BSU_35400): motility and chemotaxis
   product: flagellar hook-filament junction proteins
   localization: secreted (according to Swiss-Prot)
- flgN (BSU_35420): flagellar filament assembly
   product: flagellar filament assembly protein
   reaction: essential for flagellar filament assembly, export of hook-filament junction proteins flgK and flgL [PMID 24706744]
   modification: phosphorylated on Arg-60 [PMID 22517742], phosphorylation does not affect the properties of the protein [PMID 24706744]; phosphorylation on Tyr-49 [PMID 17218307], phosphorylation does not affect the properties of the protein [PMID 24706744]
- flhA (BSU_16390): flagellum and nanotube assembly
   product: part of the type III CORE export apparatus
   localization: cell membrane [PMID 20534509], 8 transmembrane helices [PMID 24064315]
- flhB (BSU_16380): flagellum and nanotube assembly
   product: part of the type III CORE export apparatus
   localization: cell membrane, 4 transmembrane helices [PMID 24064315]
- flhF (BSU_16400): determination of flagellation pattern
   product: signal recognition particle-like GTPase
   reaction: GTPase activity [PMID 22056770]; placement of the first flagellar protein, fliF [PMID 22056770]
   effectors: interaction with flhG activates the GTPase activity of flhF [PMID 22056770]
   localization: cytoplasma [PMID 39211283]
- flhO (BSU_36400): motility and chemotaxis
   product: flagellar basal-body rod protein
   reaction: assembly of the flagellar hook [PMID 22730131]; part of the flagellar rod-hook (in fliE-flgB-flgC-flhO-flhP-flgE out, connection to hag) [PMID 39211283]
   localization: extracellular (no signal peptide) [PMID 18957862]; flagellum hook (according to UniProt)
- flhP (BSU_36390): motility and chemotaxis
   product: flagellar hook-basal body rod protein
   reaction: assembly of the flagellar hook [PMID 22730131]; part of the flagellar rod-hook (in fliE-flgB-flgC-flhO-flhP-flgE out, connection to hag) [PMID 39211283]
   localization: extracellular (no signal peptide) [PMID 18957862]; flagellum hook (according to UniProt)
- fliD (BSU_35340): Motility and chemotaxis
   product: extracytoplasmic chaperone required for polymerization of flagellin
   localization: extracellular (no signal peptide) [PMID 18957862]
- fliE (BSU_16200): movement and chemotaxis
   product: flagellar hook-basal body protein
   reaction: part of the flagellar rod-hook (in fliE-flgB-flgC-flhO-flhP-flgE out, connection to hag) [PMID 39211283]
   localization: bacterial flagellum basal body (according to Swiss-Prot)
- fliF (BSU_16210): movement and chemotaxis
   product: flagellar basal-body M-ring protein
   reaction: required for correct localization of fliM [PMID 23190039]
   localization: cell membrane [PMID 18763711]
- fliG (BSU_16220): movement and chemotaxis
   product: flagellar C ring protein
   reaction: physically transduces force from motA to the rotation of fliF
   effectors: interaction with epsE prevents energetization of the flagellum by motA-motB [PMID 18566286]
   localization: cell membrane (according to UniProt)
- fliH (BSU_16230): movement and chemotaxis
   product: flagellar assembly protein
   localization: cytoplasm, as part of the flagellum attached to the membrane [PMID 26490009]
- fliI (BSU_16240): export of flagellar proteins
   product: flagellar-specific ATPase
   EC: 3.6.3.14
   reaction: ATP + 4 H+ + H2O => ADP + 5 H+ + phosphate (according to UniProt)
   localization: cytoplasm, as part of the flagellum attached to the membrane [PMID 26490009]
- fliJ (BSU_16250): movement and chemotaxis
   product: flagellar protein required for formation of basal body
   localization: cytoplasm, as part of the flagellum attached to the membrane [PMID 26490009]
- fliK (BSU_16270): movement and chemotaxis
   product: flagellar hook-length control
   localization: flagellum hook (according to UniProt)
- fliL (BSU_16300): movement and chemotaxis
   product: flagellar protein required for flagellar formation, membrane protein
   localization: cell membrane (according to UniProt)
- fliM (BSU_16310): movement and chemotaxis
   product: flagellar C ring protein
   localization: cell membrane (according to UniProt); flagellum basal body (according to UniProt); localizes as individual spots (puncta), this requires fliF [PMID 23190039]
- fliO (BSU_16340): flagellum and nanotube assembly
   product: part of the type III CORE export apparatus
   localization: cell membrane (according to UniProt)
- fliP (BSU_16350): flagellum and nanotube assembly
   product: part of the type III CORE export apparatus
   localization: cell membrane (according to UniProt); flagellum basal body (according to UniProt)
- fliQ (BSU_16360): flagellum and nanotube assembly
   product: part of the type III CORE export apparatus
   localization: cell membrane (according to UniProt); flagellum basal body (according to UniProt)
- fliR (BSU_16370): flagellum and nanotube assembly
   product: part of the type III CORE export apparatus
   localization: cell membrane (according to UniProt); flagellum basal body (according to UniProt)
- fliS (BSU_35330): Motility and chemotaxis
   product: chaperone for flagellin export
   reaction: prevents premature assembly of hag [PMID 26490009]
   localization: cytoplasm (according to UniProt)
- fliT (BSU_35320): movement and chemotaxis
   product: chaperone for fliD export
   reaction: prevents premature assembly of fliD [PMID 26490009]
   localization: cytoplasm (according to UniProt)
- fliW (BSU_35380): control of csrA activity
   product: flagellar assembly factor, csrA antagonist
   reaction: fliW binds csrA when hag is secreted after hook completion (and fliW released from the hag-fliW complex) to allow translation of the hag mRNA [PMID 21895793]
   localization: cytoplasm (according to Swiss-Prot)
- fliY (BSU_16320): movement and chemotaxis
   product: flagellar C ring protein
   reaction: dephosphorylation of cheY-P [PMID 30455280]
   modification: phosphorylated on Arg-251 [PMID 22517742]
   localization: cell membrane (according to UniProt)
- hag (BSU_35360): motility and chemotaxis
   product: flagellin protein
   localization: extracellular (no signal peptide), major component of the secretome [PMID 18957862]; membrane [PMID 18763711]
- motA (BSU_13690): Motility and chemotaxis
   product: flagellar stator subunit
   effectors: the interaction with motI inhibits motA activity [PMID 22821967]
   localization: anchored to the cell wall, extending through the cell membrane [PMID 29196522]
- motB (BSU_13680): Motility and chemotaxis
   product: flagellar stator subunit
   modification: protonation of Asp-24 is essential for torque generation [PMID 23888912, 9573160]
   localization: anchored to the cell wall, extending through the cell membrane [PMID 29196522]
- motP (BSU_29730): motility and chemotaxis
   product: motility protein (flagellar motor rotation)
   localization: cell membrane (according to UniProt)
- motS (BSU_29720): motility and chemotaxis
   product: motility protein (flagellar motor rotation)
   localization: cell membrane, the larger portion of the protein is exposed to the extracellular space [PMID 29109979]
- yhbE (BSU_08950): assembly of the flagellar hook and filament
   product: bactofilin
   localization: discrete assemblies at the cell membrane [PMID 26517549]; assemblies are highly mobile [PMID 26517549]
- yhbF (BSU_08960): assembly of the flagellar hook and filament
   product: bactofilin
   localization: discrete assemblies at the cell membrane [PMID 26517549]; assemblies are relatively static, and partially colocalize with flagellar basal bodies [PMID 26517549]

The category is: Flagellar proteins

Parent categories: Lifestyles > Exponential and early post-exponential lifestyles > Motility and chemotaxis
